# D-Galactosamine 1-phosphate
KEGG compound C03783

## Properties
Formula: C6H14NO8P
Exact mass: 259.0457
Mol weight: 259.15

## Cross-references
PubChem: 6534
ChEBI: 28207
NIKKAJI: J2.748.226K
